PPFIA4 (protein tyrosine phosphatase, receptor type, f polypeptide (PTPRF), interacting protein (liprin), alpha 4)
Signalling relations curated in SPIKE. Organism: Homo sapiens.

Interacts with: AGTPBP1 (IP) [PMID 16713569]; PLCG1 [PMID 17474147]